Causal activity model. Organism: Danio rerio.

1. activity of lca5 [PMID 31348989]
   part of: photoreceptor cell outer segment organization [PMID 31348989]
2. activity of lca5 [PMID 31348989]
   part of: photoreceptor cell maintenance [PMID 31348989]

Gene products: lca5

Model: enabled by lca5 Drer